MNXR159485: Acetylation of Lysine

Reaction: acetyl-CoA (MNXM1104266) + L-lysine (MNXM1364268) = H(+) (MNXM1) + N-acetyl-L-lysine (MNXM587476) + CoA (MNXM727276)
Mass and charge balanced.

The same reaction in each source database:
- BiGG LYSACm (Acetylation of Lysine): Coenzyme A + H+ + Acetyl-L-Lysine = Acetyl-CoA + L-Lysine
- VMH LYSACm: Acetyl-CoA + L-lysine => h + Coenzyme A + N2-Acetyl-L-lysine
